Source: MetaCyc pathway diagram

Processes:
1. ditrans,octacis-undecaprenyldiphospho-N-acetyl-(N-acetylglucosaminyl)muramoyl-L-alanyl-γ-D-isoglutaminyl-L-lysyl-D-alanyl-D-alanine + ATP + D-aspartate => H+ + ditrans,octacis-undecaprenyldiphospho-N-acetyl-(N-acetylglucosaminyl)muramoyl-L-alanyl-γ-D-isoglutaminyl-N-(β-D-asparatyl)-L-lysyl-D-alanyl-D-alanine + ADP + phosphate
   catalysed by: AslA
2. ATP + ditrans,octacis-undecaprenyldiphospho-N-acetyl-(N-acetylglucosaminyl)muramoyl-L-alanyl-γ-D-isoglutaminyl-N-(β-D-asparatyl)-L-lysyl-D-alanyl-D-alanine + ammonium => diphosphate + ditrans,octacis-undecaprenyldiphospho-N-acetyl-(N-acetylglucosaminyl)muramoyl-L-alanyl-γ-D-isoglutaminyl-N-(β-D-asparaginyl)-L-lysyl-D-alanyl-D-alanine + H+ + AMP
   catalysed by: AsnH

Pathway name: peptidoglycan cross-bridge biosynthesis II (E. faecium)

Identifier: PWY-6461
